bisphenol A
Capra hircus, Comparative Toxicogenomics Database, MeSH C006780

Effects on cell and tissue processes:
- bisphenol A results in increased autophagosome assembly, in Sertoli Cells, Cells, Cultured (PMID 31359348)
- ULK1 protein promotes the reaction [bisphenol A results in increased autophagosome assembly], in Sertoli Cells, Cells, Cultured (PMID 31359348)
